Calvin cycle (SABIO-RK pathway)

1. H2O + D-Fructose 1,6-bisphosphate <-> Phosphate + D-Fructose 6-phosphate
   fructose-bisphosphatase (EC 3.1.3.11): Bacillus subtilis fbp (Q45597); Blastocladiella emersonii; Bos taurus FBP2 (Q2KJJ9), FBP1 (Q3SZB7); Escherichia coli fbp (P0A993); Homo sapiens FBP2 (O00757), FBP1 (P09467); Malus domestica; Oncorhynchus mykiss Q90Z73; Oryctolagus cuniculus FBP1 (P00637), FBP2 (Q9N0J6); Pisum sativum Q8RW99; Rattus norvegicus Fbp1 (P19112), Fbp2 (Q9Z1N1); Ricinus communis; Salmo salar; Spinacia oleracea P14766, P22418; Sus scrofa FBP1 (P00636)
   3'(2'),5'-bisphosphate nucleotidase (EC 3.1.3.7): Mycobacterium tuberculosis cysQ (P9WKJ1)
   activators (+): 1,4-Dithiothreitol; Hg2+; Mg2+; Mn2+; Phosphenolpyruvate; Phosphoenolpyruvate
   inhibitors (-): ADP; AMP; Ca2+; Cd2+; D-Fructose 2,6-bisphosphate; Fructose 2,6-bisphosphate; Trinitrophenyl-AMP; UDP; beta-D-Fructose 2,6-bisphosphate
   cofactors: Mg2+
2. D-Glyceraldehyde 3-phosphate + H2O + NADP+ <-> Glycerate 3-phosphate + H+ + NADPH
   glyceraldehyde-3-phosphate dehydrogenase (NADP+) (EC 1.2.1.9): Spinacia oleracea; Streptococcus pyogenes gapN (Q99Z67); Triticum aestivum GAPN (Q8LK61)
   activators (+): Ca2+; K+; Mg2+
   cofactors: Mg2+
3. ATP + D-Ribulose 5-phosphate <-> ADP + D-Ribulose 1,5-bisphosphate
   phosphoribulokinase (EC 2.7.1.19): Spinacia oleracea P07591, P09559, P09856
   activators (+): 1,4-Dithiothreitol; Thioredoxin f; Thioredoxin m
   cofactors: Mg2+
4. H2O + Sedoheptulose 1,7-bisphosphate <-> Phosphate + Sedoheptulose 7-phosphate
   sedoheptulose-bisphosphatase (EC 3.1.3.37): Spinacia oleracea O20252; Synechococcus elongatus Synpcc7942_0505 (Q31QY2); Triticum aestivum P46285
   inhibitors (-): Ca2+; Fructose 2,6-bisphosphate
   cofactors: Mg2+